Possible Homo sapiens genes, matched automatically to the figure's text: CUEDC2, LDHA, TKT, OXCT1
Possible Mus musculus genes, matched automatically to the figure's text: Cuedc2, Ldha, Mtor, Tkt, Oxct1

Caption: Metabolic alterations in hepatocarcinoma. A. WTp53 downregulates pyruvate‐directed oxidative phosphorylation by triggering PUMA‐inactivated MPC. B. CUEDC2 triggers the GR‐GLUT3 peptide axis and 14‐3‐3ζ‐LDHA pathway to produce lactate. C. Lin28A and Lin28B express aberrantly while let‐7 downregulates, which contributes to activate PDK1 to TCA cycle. D. CD147 sustains the Warburg effect through PI3K/Akt/mTOR axis. E. TKT activates R5P and subsequent nucleotide production. F. mTORC2‐AKT axis triggers OXCT1 to drive ketolysis to the TCA cycle and inactivate AMPK. G. SNS regulates liver inflammation and secretory IL‐6 and TGF‐β production to trigger hepatocarcinogenesis. Abbreviations: WTp53, wild‐type p53; PUMA, p53 upregulated modulator of apoptosis; MPC, mitochondrial pyruvate carrier; CUEDC2, CUE domain‐containing protein 2; GR, glucocorticoid receptor; GLUT3, glucose transporter 3; LDHA, lactate dehydrogenase A; PDK1, pyruvate dehydrogenase kinase 1; TCA, tricarboxylic acid; TKT, transketolase; R5P, ribose 5‐phosphate; PPP, pentose phosphate pathway; mTORC2, mTOR complex 2; OXCT1, 3‐oxoacid CoA‐transferase 1; AMPK, AMP‐activated protein kinase; SNS, sympathetic nervous system; IL‐6, interleukin‐6; TGF‐β, transforming growth factor‐beta
Paper: New insights into molecules and pathways of cancer metabolism and therapeutic implications. Zhenye Tang, et al. Cancer Commun (Lond). 2021 Jan;41(1):16-36. PMC7819563, F2
Pathway figure: Metabolic alterations in hepatocarcinoma
